Glycerophospholipid metabolism in Neisseria gonorrhoeae (strain ATCC 700825 / FA 1090)

Class: Membrane lipid metabolism

Member: Glycerol-3-phosphate dehydrogenase [NAD(P)+], gene gpsA (NGO_2021), UniProt Q5F5A8, EC 1.1.1.94
  dihydroxyacetone phosphate + NADH + H(+) => sn-glycerol 3-phosphate + NAD(+) [RHEA:11092]
  dihydroxyacetone phosphate + NADPH + H(+) => sn-glycerol 3-phosphate + NADP(+) [RHEA:11096]
  Location: Cytoplasm
  Evidence for the pathway: by sequence model
